fibroblast growth factor receptor substrate 3
KEGG ortholog K24039
Symbol: FRS3

Functional classification
- KEGG Orthology (KO) > Brite Hierarchies > Protein families: signaling and cellular processes > Domain-containing proteins not elsewhere classified
- Domain-containing proteins not elsewhere classified > Phosphotyrosine binding (PTB) domain-containing proteins > IRS related family proteins

Genes in model organisms
- Homo sapiens (human): FRS3
- Mus musculus (house mouse): Frs3
- Rattus norvegicus (rat): Frs3
- Danio rerio (zebrafish): frs3

References
- Xu H et al. Novel recognition motif on fibroblast growth factor receptor mediates direct association and activation of SNT adapter proteins. J Biol Chem 273:17987-90 (1998) PMID:9660748
